Reaction: H2O + Lys-Phe-Leu <-> Lysine + Phe-Leu (SABIO-RK)

Lactococcus lactis subsp. cremoris: membrane alanyl aminopeptidase (EC 3.4.11.2), pepN (P0C2T8). Source: A study of the substrate specificity of aminopeptidase N from Lactococcus lactis subsp. cremoris Wg2 (PMID 8579823).
  Lys-Phe-Leu + H2O => Lysine + Phe-Leu; recombinant; pH 7.2, 36 °C; concentration(Lys-Phe-Leu) 0 to 0.001 M, Km(Lys-Phe-Leu) 0.00026 M, concentration(unknown compound) 6.667e-09 katal l^-1